# CHD6
Organism: Homo sapiens
Identifier: Q8TD26
Protein name: ATP-dependent chromatin remodeler CHD6

Regulation collected from pathway and interaction resources:
1. ATM (Serine-protein kinase ATM) acts on CHD6 [SPIKE; PMID 17525332]
2. AR (Androgen receptor) regulates transcription of CHD6 [HTRIdb; PMID 20610535]
3. Binding partners, no direction known: ARAF [SPIKE; PMID 20936779]; TOLLIP [SPIKE; PMID 20936779]; ZFYVE9 [HPRD, SPIKE; PMID 15231748, 16713569]

Intercellular roles and location: intracellular, transmembrane